# (2E,4E,6E)-7-Hydroxy-4-methylhepta-2,4,6-trienal
KEGG compound C20694

## Properties
* Formula: C8H10O2
* Exact mass: 138.0681
* Mol weight: 138.16

## Reactions
* 9-cis-10'-Apo-beta-carotenal + 2 Oxygen <=> Carlactone + (2E,4E,6E)-7-Hydroxy-4-methylhepta-2,4,6-trienal (R10558, EC 1.13.11.69)

## Cross-references
* PubChem: 172232414
